MNXR151309: protochlorophyllide reductase

Reaction: hnu (MNXM517) + NADPH (MNXM738702) + 3,8-divinyl protochlorophyllide a (MNXM741310) = NADP(+) (MNXM5) + chlorophyllide a2 (MNXM726241)
Not balanced or not checked.
Compounds:
- hnu (MNXM517; chebi:30212)
- NADPH (MNXM738702; chebi:57783), C21H26N7O17P3, charge -4, SMILES NC(=O)C1=CN([C@@H]2O[C@H](COP(=O)([O-])OP(=O)([O-])OC[C@H]3O[C@@H](N4C=NC5=C4N=CN=C5N)[C@H](OP(=O)([O-])[O-])[C@@H]3O)[C@@H](O)[C@H]2O)C=CC1
- 3,8-divinyl protochlorophyllide a (MNXM741310; metacycM:DIVINYL-PROTOCHLOROPHYLLIDE-A), C35H28MgN4O5, charge -2, SMILES C=CC1=C(C)C2=CC3=C(C=C)C(C)=C4C=C5C(C)=C(CCC(=O)[O-])C6=N5~[Mg]5(N43)N3C(=CC1=N2~5)C(C)=C1C(=O)[C-](C(=O)OC)C6=C13
- NADP(+) (MNXM5; chebi:58349), C21H25N7O17P3, charge -3, SMILES NC(=O)C1=CC=C[N+]([C@@H]2O[C@H](COP(=O)([O-])OP(=O)([O-])OC[C@H]3O[C@@H](N4C=NC5=C4N=CN=C5N)[C@H](OP(=O)([O-])[O-])[C@@H]3O)[C@@H](O)[C@H]2O)=C1
- chlorophyllide a2 (MNXM726241; metacycM:DIVINYLCHLOROPHYLLIDE-A), C35H30MgN4O5, charge -2, SMILES C=CC1=C(C)C2=CC3=C(C=C)C(C)=C4C=C5[C@@H](C)[C@H](CCC(=O)[O-])C6=N5~[Mg]5(N43)N3C(=CC1=N2~5)C(C)=C1C(=O)[C-](C(=O)OC)C6=C13
EC numbers: 1.3.1.33 (protochlorophyllide reductase)

The same reaction in each source database:
- MetaCyc RXN-5285: NADP+ + chlorophyllide a2 <= 3,8-divinyl protochlorophyllide a + NADPH + H+ + hν
